Top section: Mechanisms responsible for the cytoprotective and anti‐inflammatory effects of PARP inhibitors on non‐oncological diseases
Opportunities for the repurposing of PARP inhibitors for the therapy of non‐oncological diseases. Nathan A Berger, et al. Br J Pharmacol. 2018 Jan;175(2):192-222. PMC5758399, F2

Top section: Mechanisms responsible for the cytoprotective and anti‐inflammatory effects of PARP inhibitors on non‐oncological diseases. From left to right: First subpanel shows PARP activation and consequent NAD+ depletion. These processes can lead to cellular energetic deficit and cell dysfunction; inhibition of PARP prevents these processes and exerts cytoprotective effects (inhibition of cell necrosis). Second subpanel shows the role of PARP activation and free PAR polymers in inducing mitochondrial release of apoptosis‐inducing factor (AIF), which in turn induces cell death (parthanatos). Inhibition of PARP suppresses these processes and inhibits parthanatos. Third subpanel shows the role of PARP in liberating free PAR polymers, which on their own exert cytotoxic effects; inhibition of PARP prevents free PAR polymer formation and suppresses cell death. Fourth subpanel shows that PARylation contributes to activation of the proteasome through an interaction with RNF146; PARP inhibitors suppress these processes. Fifth subpanel shows the role of PARP in contributing to pro‐inflammatory signal transduction via enhancing JNK‐mediated (left sequence) and NF‐κB‐mediated (right sequence) activation of multiple genes and gene products. By inhibiting PARP, these processes are attenuated and inflammatory signalling can be attenuated. The five scenarios shown here can either be cell‐type and stimulus‐ and contex‐ dependent or can also occur simultaneously, depending on the pathophysiological condition. Taken together, PARP inhibitors, by blocking these processes, protect against cell death and suppress inflammatory responses. Bottom section: Mechanisms responsible for the cytotoxic effects of PARP inhibitors on oncological diseases. From left to right: The left side of the first subpanel shows that PARP contributes to single strand break repair, either through facilitating nucleotide excision repair (NER) via interactions with the WD40‐repeat protein DDB2 and the chromatin remodelling enzyme ALC1. The right side of the first subpanel shows that PARP contributes to BER through interaction with a variety of proteins including polynucleotide kinase 3′‐phosphatase (PNKP), X‐ray repair cross‐complementing 1 (XRCC1), aprataxin (APTX), Lig3 (DNA ligase 3) and APLF (a human protein putatively involved in DNA damage response). The second subpanel shows the role of PARP in DNA strand repair; the left side of this subpanel depicts the interactions of PARP with Lig IV (DNA ligase IV) and XRCC4 in the context of NHEJ (nonhomologous end joining); the right side of this subpanel depicts the interactions of PARP with components of the homologous repair (HR). In this context, PAR is recognized by several repair machineries, such as the BRCA1–BARD1 complex, the MRN complex and the hSSB1–INTS complex. The third subpanel depicts the role of PARP in the context of transcriptional regulation of WNT signalling, a pathway implicated in the process of androgen receptor expression. The fourth subpanel depicts the role of PARP in the maintenance of telomere length and chromatin stability, and the fifth subpanel shows the role of PARP in mitotic spindle formation. By inhibiting these processes, PARP inhibitors exert antiproliferative effects and cytotoxic effects, which can be exploited, with beneficial effects, in the therapy of various forms of cancers.

Possible Homo sapiens genes, matched automatically to the figure's text: RNF146, PARG, JUN, FOS, CCL5, CCL2, SSB, APLF, PNKP, LIG3, GSK3B, CTNNB1, TLE1, DDB2, XRCC4
